Reaction: Pseudomonas aeruginosa A-band lipopolysaccharide [side 1] + H(+) [side 2] + ADP [side 2] + phosphate [side 2] = Pseudomonas aeruginosa A-band lipopolysaccharide [side 2] + ATP [side 2] + H2O [side 2]
Mass and charge balanced. Transport between compartments.

The same reaction in each source database:
- ModelSEED: H2O [inside] + ATP [inside] + Pseudomonas aeruginosa A-band lipopolysaccharide [inside] = ADP [inside] + Phosphate [inside] + H+ [inside] + Pseudomonas aeruginosa A-band lipopolysaccharide [outside]

Names: A-band LPS efflux transporter via ABC system; PA_LPS_Aabc

Source identifiers: ModelSEED rxn13875
MetaNetX MNXR137788
